SynGO synapse annotation of Gabrr3
GO-CAM causal activity model. Organism: Mus musculus.
Rationale: Figure 1, Table 1: immunogold EM localization of GABA-A ρ3 subunit (GABRR3) in wildtype mouse neostriatum showed approximately half of the staining at the postsynaptic membrane (i.e. the remainder was extrasynaptic).. Experimental description: Mice were used for all experiments. Result section, discussing EM data from Figure 3; "Furthermore, the α-synuclein signal was used to distinguish presynaptic regions. As expected, the labels (nanogold particles with asterisks) for all five GABA-A tonic subunits were found at extrasynaptic (ES) and perisynaptic (PS) sites preferentially, with scarcely signal in the synaptic clefts (S), in control mice at 6 months of age." antibody: Rabbit Anti GABA-A rho3, Santa Cruz, sc28793
Gene products: Gabrr3

Annotated activities:
1. activity of Gabrr3 [electron microscopy, immunodetection assay: PMID 29196217]
   occurs in: postsynaptic membrane (part of GABA-ergic synapse (part of striatum)) [PMID 29196217]